Cardiac muscle
Organism: Homo sapiens
Source: UniProt tissue, tissue

Members (31):
1. ACTN2, CAMK2D, COL4A4, CXADR, DTNA, FBXL22, FBXO22, GNG4, HMBOX1, ITGA7, LAMA2, LAMTOR5, LDHB, MEF2A, MEF2B, MTA1, NEBL, NELFCD, PGM5, PGP, PIK3R1, RCSD1, RHEB, SERPINB6, SGCA, SGCD, SLC19A2, SMN1, SNX21, TNXB, TTN